MNXR134502: S-Adenosyl-L-methionine:kaempferol 3-O-methyltransferase

Reaction: 3-O-methylkaempferol (MNXM10060) + S-adenosyl-L-homocysteine (MNXM1102167) + H(+) (MNXM1) = luteolin (MNXM1086) + S-adenosyl-L-methionine (MNXM1363767)
Mass and charge balanced.
Compounds:
- 3-O-methylkaempferol (MNXM10060; chebi:194073), C16H11O6, charge -1, SMILES COC1=C(C2=CC=C(O)C=C2)OC2=C(C1=O)C(O)=CC([O-])=C2
- S-adenosyl-L-homocysteine (MNXM1102167; chebi:57856), C14H20N6O5S, charge 0, SMILES NC1=NC=NC2=C1N=CN2[C@@H]1O[C@H](CSCC[C@H]([NH3+])C(=O)[O-])[C@@H](O)[C@H]1O
- H(+) (MNXM1; mnx:PROTON), H, charge 1, SMILES [H+]
- luteolin (MNXM1086; chebi:57545), C15H9O6, charge -1, SMILES O=C1C=C(C2=CC(O)=C(O)C=C2)OC2=CC([O-])=CC(O)=C12
- S-adenosyl-L-methionine (MNXM1363767; chebi:59789), C15H23N6O5S, charge 1, SMILES C[S+](CC[C@H]([NH3+])C(=O)[O-])C[C@H]1O[C@@H](N2C=NC3=C2N=CN=C3N)[C@H](O)[C@@H]1O
EC numbers: 2.1.1.76 (quercetin 3-O-methyltransferase)

The same reaction in each source database:
- ModelSEED rxn03410 (S-Adenosyl-L-methionine:kaempferol 3-O-methyltransferase; 3-O-methyltransferase; R05035; S-Adenosyl-L-methionine:3,5,7,3',4'-pentahydroxyfavone; S-Adenosyl-L-methionine:3,5,7,4'-tetrahydroxyfavone 3-O-methyltransferase): S-Adenosyl-L-methionine + Luteolin = S-Adenosyl-homocysteine + H+ + 3-Methoxyapigenin
